Regulation mechanism of sCLU in tumor progression
Secretory Clusterin Mediates Oxaliplatin Resistance via the Gadd45a/PI3K/Akt Signaling Pathway in Hepatocellular Carcinoma. Xin Wang, et al. J Cancer. 2018;9(8):1403-1413. PMC5929085, F6

Regulation mechanism of sCLU in tumor progression. The sCLU promoter is activated by treatment stress or cellular stress, and then, sCLU is upregulated by activation of the Scr-MEK-ERK signaling pathway. Downregulation of sCLU inhibits the expression of Gadd45a and further decreases the p-AKT level.

Possible Mus musculus genes, matched automatically to the figure's text: Gadd45a, Scr, Clu
